Caption: Ca2+ desensitization: ACh stimulation of muscarinic receptors on the vascular endothelium leads to the production of NO, and NO diffuses into smooth muscle cells to activate guanylate cyclase. The NO/cGMP signaling pathway relaxes smooth muscle by both decreasing intracellular Ca2+ and activating MLC phosphatase, which results in Ca2+ desensitization of the contractile filaments (see text for details).
Paper: Mechanisms of Vascular Smooth Muscle Contraction and the Basis for Pharmacologic Treatment of Smooth Muscle Disorders. F.V. Brozovich, et al. Pharmacol Rev. 2016 Apr;68(2):476-532. PMC4819215, F6
Pathway figure: Vascular Smooth Muscle Contraction and the Basis for Pharmacologic Treatment of Smooth Muscle Disorders.
